Pathway: Secondary metabolite biosynthesis
Organism: Aspergillus nidulans (strain FGSC A4 / ATCC 38163 / CBS 112.46 / NRRL 194 / M139) (Emericella nidulans) (part 2 of 4)

Class: Secondary metabolite biosynthesis

Member: Cyclopenase asqI, gene asqI, UniProt C8VJQ3, EC 4.1.99.27
  (-)-cyclopenine => viridicatin + methyl isocyanate + H(+) [RHEA:73415] PMID:30026518
  (-)-4'-methoxycyclopenine => 4'-methoxyviridicatin + methyl isocyanate + H(+) [RHEA:74463] PMID:30026518
  Cofactors: Zn(2+)
  Function: Cyclopenase; part of the gene cluster that mediates the biosynthesis of the aspoquinolone mycotoxins (PubMed:25251934, PubMed:30026518). Within the pathway, the cyclopenase asqI catalyzes the conversion of 4'-methoxycyclopenin into 4'-methoxyviridicatin (PubMed:30026518). Cyclopenin can also be converted into viridicatin by asqI (PubMed:30026518). The first step of the pathway is catalyzed by the nonribosomal peptide synthetase asqK that condenses anthranilic acid and O-methyl-L-tyrosine to produce 4'-methoxycyclopeptin. 4'-methoxycyclopeptin is then converted to 4'-methoxydehydrocyclopeptin by the ketoglutarate-dependent dioxygenase asqJ. AsqJ also converts its first product 4'-methoxydehydrocyclopeptin to 4'-methoxycyclopenin. The following conversion of 4'-methoxycyclopenin into 4'-methoxyviridicatin is catalyzed by the cyclopenase asqI. 4'-methoxyviridicatin is the precursor of quinolone natural products, and is further converted to quinolinone B. The prenyltransferase asqH1 then catalyzes the canonical Friedel-Crafts alkylation of quinolinone B with dimethylallyl cation to yield dimethylallyl quinolone, which is subjected to FAD-dependent dehydrogenation by the FAD-linked oxidoreductase asqF to yield conjugated aryl diene. The delta(3') double bond then serves as the site of the second alkylation with DMAPP catalyzed by the prenyltransferase asqH2 to yield a carbenium ion intermediate, which can be attacked by H(2)O to yield a styrenyl quinolone containing a C3'-hydroxyprenyl chain. The FAD-dependent monooxygenase asqG performs epoxidation of the terminal C7'-C8' olefin. Finally, after dehydratation of the epoxide at C3 by asqC, the quinolone epoxide rearrangement protein asqO catalyzes an enzymatic 3-exo-tet cyclization to yield the cyclopropyl-THF ring system in aspoquinolone (Probable).
  Evidence for the pathway: experimental (PMID:30026518)
Member: Iron/alpha-ketoglutarate-dependent dioxygenase asqJ, gene asqJ, UniProt Q5AR53, EC 1.14.11.81
  (-)-4'-methoxycyclopeptine + 2-oxoglutarate + O2 => (Z)-4'-methoxydehydrocyclopeptine + succinate + CO2 + H2O [RHEA:74471] PMID:25251934, PMID:26553478
  (Z)-4'-methoxydehydrocyclopeptine + 2-oxoglutarate + O2 => (-)-4'-methoxycyclopenine + succinate + CO2 [RHEA:74475] PMID:25251934, PMID:26553478
  (-)-cyclopeptine + 2-oxoglutarate + O2 => (Z)-dehydrocyclopeptine + succinate + CO2 + H2O [RHEA:74479] PMID:25251934
  (-)-cyclopenine + succinate + CO2 => (Z)-dehydrocyclopeptine + 2-oxoglutarate + O2 [RHEA:74483] PMID:25251934
  Cofactors: Fe cation
  Function: Iron/alpha-ketoglutarate-dependent dioxygenase; part of the gene cluster that mediates the biosynthesis of the aspoquinolone mycotoxins (PubMed:25251934, PubMed:26553478). Within the pathway, the iron/alpha-ketoglutarate-dependent dioxygenase asqJ acts as a (-)-cyclopenine synthase that converts 4'-methoxycyclopeptin into 4'-methoxydehydrocyclopeptin through dehydrogenation to form a double bond between C-alpha and C-beta of the O-methyltyrosine side chain (PubMed:25251934, PubMed:26553478). AsqJ is a very unique dioxygenase which is capable of catalyzing radical-mediated dehydrogenation and epoxidation reactions sequentially on a 6,7-benzo-diazepinedione substrate in the 4'-methoxyviridicatin biosynthetic pathway (PubMed:25251934). AsqJ is also capable of converting cyclopeptin into dehydrocyclopeptin (PubMed:25251934). The first step of the pathway is catalyzed by the nonribosomal peptide synthetase asqK that condenses anthranilic acid and O-methyl-L-tyrosine to produce 4'-methoxycyclopeptin. 4'-methoxycyclopeptin is then converted to 4'-methoxydehydrocyclopeptin by the ketoglutarate-dependent dioxygenase asqJ. AsqJ also converts its first product 4'-methoxydehydrocyclopeptin to 4'-methoxycyclopenin. The following conversion of 4'-methoxycyclopenin into 4'-methoxyviridicatin is catalyzed by the cyclopenase asqI. 4'-methoxyviridicatin is the precursor of quinolone natural products, and is further converted to quinolinone B. The prenyltransferase asqH1 then catalyzes the canonical Friedel-Crafts alkylation of quinolinone B with dimethylallyl cation to yield dimethylallyl quinolone, which is subjected to FAD-dependent dehydrogenation by the FAD-linked oxidoreductase asqF to yield conjugated aryl diene. The delta(3') double bond then serves as the site of the second alkylation with DMAPP catalyzed by the prenyltransferase asqH2 to yield a carbenium ion intermediate, which can be attacked by H(2)O to yield a styrenyl quinolone containing a C3'-hydroxyprenyl chain. The FAD-dependent monooxygenase asqG performs epoxidation of the terminal C7'-C8' olefin. Finally, after dehydratation of the epoxide at C3 by asqC, the quinolone epoxide rearrangement protein asqO catalyzes an enzymatic 3-exo-tet cyclization to yield the cyclopropyl-THF ring system in aspoquinolone (Probable).
  Evidence for the pathway: experimental (PMID:25251934, PMID:26553478)
Member: Nonribosomal peptide synthetase asqK, gene asqK, UniProt Q5AR54, EC 6.3.2.-, 6.3.2.40
  O-methyl-L-tyrosine + anthranilate + S-adenosyl-L-methionine + 2 ATP => (-)-4'-methoxycyclopeptine + 2 AMP + S-adenosyl-L-homocysteine + 2 diphosphate + 2 H(+) [RHEA:74487] PMID:25251934
  anthranilate + L-phenylalanine + S-adenosyl-L-methionine + 2 ATP => cyclopeptine + 2 AMP + S-adenosyl-L-homocysteine + 2 diphosphate + 2 H(+) [RHEA:35091] PMID:25251934
  Function: Nonribosomal peptide synthetase; part of the gene cluster that mediates the biosynthesis of the aspoquinolone mycotoxins (PubMed:25251934). The first stage is catalyzed by the nonribosomal peptide synthetase asqK that condenses anthranilic acid and O-methyl-L-tyrosine to produce 4'-methoxycyclopeptin (PubMed:25251934). AsqK is also able to use anthranilic acid and L-phenylalanine as substrates to produce cyclopeptin, but at a tenfold lower rate (PubMed:25251934). Within the pathway, 4'-methoxycyclopeptin is then converted to 4'-methoxydehydrocyclopeptin by the ketoglutarate-dependent dioxygenase asqJ. AsqJ also converts its first product 4'-methoxydehydrocyclopeptin to 4'-methoxycyclopenin. The following conversion of 4'-methoxycyclopenin into 4'-methoxyviridicatin is catalyzed by the cyclopenase asqI. 4'-methoxyviridicatin is the precursor of quinolone natural products, and is further converted to quinolinone B. The prenyltransferase asqH1 then catalyzes the canonical Friedel-Crafts alkylation of quinolinone B with dimethylallyl cation to yield dimethylallyl quinolone, which is subjected to FAD-dependent dehydrogenation by the FAD-linked oxidoreductase asqF to yield conjugated aryl diene. The delta(3') double bond then serves as the site of the second alkylation with DMAPP catalyzed by the prenyltransferase asqH2 to yield a carbenium ion intermediate, which can be attacked by H(2)O to yield a styrenyl quinolone containing a C3'-hydroxyprenyl chain. The FAD-dependent monooxygenase asqG performs epoxidation of the terminal C7'-C8' olefin. Finally, after dehydratation of the epoxide at C3 by asqC, the quinolone epoxide rearrangement protein asqO catalyzes an enzymatic 3-exo-tet cyclization to yield the cyclopropyl-THF ring system in aspoquinolone (Probable).
  Evidence for the pathway: experimental (PMID:25251934)
Member: Cytochrome P450 monooxygenase asqL, gene asqL, UniProt Q5AR55, EC 1.-.-.-
  Cofactors: heme
  Function: Cytochrome P450 monooxygenase; part of the gene cluster that mediates the biosynthesis of the aspoquinolone mycotoxins (PubMed:25251934). The role of asqL within the aspoquinolone pathway has still to be determined (Probable). The first step of the pathway is catalyzed by the nonribosomal peptide synthetase asqK that condenses anthranilic acid and O-methyl-L-tyrosine to produce 4'-methoxycyclopeptin. 4'-methoxycyclopeptin is then converted to 4'-methoxydehydrocyclopeptin by the ketoglutarate-dependent dioxygenase asqJ. AsqJ also converts its first product 4'-methoxydehydrocyclopeptin to 4'-methoxycyclopenin. The following conversion of 4'-methoxycyclopenin into 4'-methoxyviridicatin is catalyzed by the cyclopenase asqI. 4'-methoxyviridicatin is the precursor of quinolone natural products, and is further converted to quinolinone B. The prenyltransferase asqH1 then catalyzes the canonical Friedel-Crafts alkylation of quinolinone B with dimethylallyl cation to yield dimethylallyl quinolone, which is subjected to FAD-dependent dehydrogenation by the FAD-linked oxidoreductase asqF to yield conjugated aryl diene. The delta(3') double bond then serves as the site of the second alkylation with DMAPP catalyzed by the prenyltransferase asqH2 to yield a carbenium ion intermediate, which can be attacked by H(2)O to yield a styrenyl quinolone containing a C3'-hydroxyprenyl chain. The FAD-dependent monooxygenase asqG performs epoxidation of the terminal C7'-C8' olefin. Finally, after dehydratation of the epoxide at C3 by asqC, the quinolone epoxide rearrangement protein asqO catalyzes an enzymatic 3-exo-tet cyclization to yield the cyclopropyl-THF ring system in aspoquinolone (Probable).
  Evidence for the pathway: curator inference (PMID:25251934)
Member: Monooxygenase asqM, gene asqM, UniProt Q5AR56, EC 1.-.-.-
  Cofactors: FAD
  Function: Monooxygenase; part of the gene cluster that mediates the biosynthesis of the aspoquinolone mycotoxins (PubMed:25251934). The role of asqM within the aspoquinolone pathway has still to be determined (Probable). The first step of the pathway is catalyzed by the nonribosomal peptide synthetase asqK that condenses anthranilic acid and O-methyl-L-tyrosine to produce 4'-methoxycyclopeptin. 4'-methoxycyclopeptin is then converted to 4'-methoxydehydrocyclopeptin by the ketoglutarate-dependent dioxygenase asqJ. AsqJ also converts its first product 4'-methoxydehydrocyclopeptin to 4'-methoxycyclopenin. The following conversion of 4'-methoxycyclopenin into 4'-methoxyviridicatin is catalyzed by the cyclopenase asqI. 4'-methoxyviridicatin is the precursor of quinolone natural products, and is further converted to quinolinone B. The prenyltransferase asqH1 then catalyzes the canonical Friedel-Crafts alkylation of quinolinone B with dimethylallyl cation to yield dimethylallyl quinolone, which is subjected to FAD-dependent dehydrogenation by the FAD-linked oxidoreductase asqF to yield conjugated aryl diene. The delta(3') double bond then serves as the site of the second alkylation with DMAPP catalyzed by the prenyltransferase asqH2 to yield a carbenium ion intermediate, which can be attacked by H(2)O to yield a styrenyl quinolone containing a C3'-hydroxyprenyl chain. The FAD-dependent monooxygenase asqG performs epoxidation of the terminal C7'-C8' olefin. Finally, after dehydratation of the epoxide at C3 by asqC, the quinolone epoxide rearrangement protein asqO catalyzes an enzymatic 3-exo-tet cyclization to yield the cyclopropyl-THF ring system in aspoquinolone (Probable).
  Evidence for the pathway: curator inference (PMID:25251934)
Member: O-methyltransferase asqN, gene asqN, UniProt Q5AR57, EC 2.1.1.-
  Function: O-methyltransferase; part of the gene cluster that mediates the biosynthesis of the aspoquinolone mycotoxins (PubMed:25251934). The role of asqN within the aspoquinolone pathway has still to be determined (Probable). The first step of the pathway is catalyzed by the nonribosomal peptide synthetase asqK that condenses anthranilic acid and O-methyl-L-tyrosine to produce 4'-methoxycyclopeptin. 4'-methoxycyclopeptin is then converted to 4'-methoxydehydrocyclopeptin by the ketoglutarate-dependent dioxygenase asqJ. AsqJ also converts its first product 4'-methoxydehydrocyclopeptin to 4'-methoxycyclopenin. The following conversion of 4'-methoxycyclopenin into 4'-methoxyviridicatin is catalyzed by the cyclopenase asqI. 4'-methoxyviridicatin is the precursor of quinolone natural products, and is further converted to quinolinone B. The prenyltransferase asqH1 then catalyzes the canonical Friedel-Crafts alkylation of quinolinone B with dimethylallyl cation to yield dimethylallyl quinolone, which is subjected to FAD-dependent dehydrogenation by the FAD-linked oxidoreductase asqF to yield conjugated aryl diene. The delta(3') double bond then serves as the site of the second alkylation with DMAPP catalyzed by the prenyltransferase asqH2 to yield a carbenium ion intermediate, which can be attacked by H(2)O to yield a styrenyl quinolone containing a C3'-hydroxyprenyl chain. The FAD-dependent monooxygenase asqG performs epoxidation of the terminal C7'-C8' olefin. Finally, after dehydratation of the epoxide at C3 by asqC, the quinolone epoxide rearrangement protein asqO catalyzes an enzymatic 3-exo-tet cyclization to yield the cyclopropyl-THF ring system in aspoquinolone (Probable).
  Evidence for the pathway: curator inference (PMID:25251934)
Member: Quinolone epoxide rearrangement protein asqO, gene asqO, UniProt P9WEP9, EC 4.2.-.-
  (1'E,3'E)-5-(3,3-dimethyloxiran-2-yl)-3-methylhexa-1,3-dienyl-quinolinone B => aspoquinolone A [RHEA:74511] PMID:28114276
  (1'E,3'E)-5-(3,3-dimethyloxiran-2-yl)-3-methylhexa-1,3-dienyl-quinolinone B => aspoquinolone B [RHEA:74515] PMID:28114276
  Function: Quinolone epoxide rearrangement protein; part of the gene cluster that mediates the biosynthesis of the aspoquinolone mycotoxins (PubMed:25251934, PubMed:28114276, PubMed:30026518). Within the pathway, asqO catalyzes an enzymatic 3-exo-tet cyclization to yield the cyclopropyl-THF ring system in aspoquinolone (PubMed:28114276, PubMed:30026518). The first step of the pathway is catalyzed by the nonribosomal peptide synthetase asqK that condenses anthranilic acid and O-methyl-L-tyrosine to produce 4'-methoxycyclopeptin. 4'-methoxycyclopeptin is then converted to 4'-methoxydehydrocyclopeptin by the ketoglutarate-dependent dioxygenase asqJ. AsqJ also converts its first product 4'-methoxydehydrocyclopeptin to 4'-methoxycyclopenin. The following conversion of 4'-methoxycyclopenin into 4'-methoxyviridicatin is catalyzed by the cyclopenase asqI. 4'-methoxyviridicatin is the precursor of quinolone natural products, and is further converted to quinolinone B. The prenyltransferase asqH1 then catalyzes the canonical Friedel-Crafts alkylation of quinolinone B with dimethylallyl cation to yield dimethylallyl quinolone, which is subjected to FAD-dependent dehydrogenation by the FAD-linked oxidoreductase asqF to yield conjugated aryl diene. The delta(3') double bond then serves as the site of the second alkylation with DMAPP catalyzed by the prenyltransferase asqH2 to yield a carbenium ion intermediate, which can be attacked by H(2)O to yield a styrenyl quinolone containing a C3'-hydroxyprenyl chain. The FAD-dependent monooxygenase asqG performs epoxidation of the terminal C7'-C8' olefin. Finally, after dehydratation of the epoxide at C3 by asqC, the quinolone epoxide rearrangement protein asqO catalyzes an enzymatic 3-exo-tet cyclization to yield the cyclopropyl-THF ring system in aspoquinolone (Probable).
  Evidence for the pathway: experimental (PMID:30026518)
Member: Nonribosomal peptide synthetase atnA, gene atnA, UniProt Q5AUZ6, EC 6.3.2.-
  Function: Nonribosomal peptide synthetase; part of the gene cluster that mediates the biosynthesis of aspercryptins, linear lipopeptides built from six amino acids including 2 highly unusual and nonproteogenic amino acids, 2-amino-octanoic acid (2aoa) and 2-amino-dodecanol (2adol) (PubMed:23248299, PubMed:26563584, PubMed:27310134). The core structure of aspercryptins is as follows: Ser/Ala-Thr-Ile/Val-2aoa-Asn-2adol (PubMed:27310134). The first step of aspercryptin biosynthesis is the generation of the fatty acid precursors, octanoic and dodecanoic acids, by the FAS subunits atnF and atnM (PubMed:26563584, PubMed:27310134). The fatty acid precursors are likely transformed into the corresponding alpha-amino fatty acids in three steps (PubMed:26563584, PubMed:27310134). First, they are hydroxylated by the cytochrome P450 monooxygenase atnE, then oxidized to the corresponding alpha-keto acids by the NAD(P)-dependent oxidoreductase atnD, and finally converted to the alpha-amino fatty acids by the PLP-dependent aminotransferases atnH or atnJ (PubMed:26563584, PubMed:27310134). the alpha-amino fatty acids, 2-amino-octanoic and 2-amino-dodecanoic acids, are recognized, activated, and covalently tethered to the NRPS atnA by its fourth and sixth adenylation domains (PubMed:27310134). The second module of atnA is the Thr module and contains an epimerase (E) domain responsible for the epimerization of Thr to D-allo-Thr (PubMed:26563584). Additionally, despite atnA having only one epimerase domain, the first amino acid of aspercryptin A1 is D-Ser, suggesting that serine is either loaded directly as D-Ser on the first module or that the epimerase domain in the threonine module epimerizes both L-Ser and L-Thr (PubMed:27310134). After condensation of the hexapeptide of aspercryptin, the C-terminal reductase (TE) domain might be involved in the reductive release and production of the aldehyde hexapeptide (PubMed:26563584). Further reduction would generate aspercryptins (PubMed:26563584, PubMed:27310134). The variety of aspercryptins produced reflects the flexibility of the atnA NRPS, allowing incorporation of alanine instead of serine, valine for isoleucine, and a C10 fatty amino alcohol instead of the C12 version (PubMed:27310134). AtnB seems to be involved in the selectivity for Ile versus Val by the third module (PubMed:26563584). Moreover, type B, C and D aspercryptins have an additional N-terminal cichorine, acetyl and propionyl group respectively (PubMed:27310134).
  Evidence for the pathway: experimental (PMID:26563584)
Member: Aspercryptin biosynthesis cluster protein B, gene atnB, UniProt Q5AUZ7
  Function: Part of the gene cluster that mediates the biosynthesis of aspercryptins, linear lipopeptides built from six amino acids including 2 highly unusual and nonproteogenic amino acids, 2-amino-octanoic acid (2aoa) and 2-amino-dodecanol (2adol) (PubMed:23248299, PubMed:26563584, PubMed:27310134). The core structure of aspercryptins is as follows: Ser/Ala-Thr-Ile/Val-2aoa-Aasn-2adol (PubMed:27310134). The first step of aspercryptin biosynthesis is the generation of the fatty acid precursors, octanoic and dodecanoic acids, by the FAS subunits atnF and atnM (PubMed:26563584, PubMed:27310134). The fatty acid precursors are likely transformed into the corresponding alpha-amino fatty acids in three steps (PubMed:26563584, PubMed:27310134). First, they are hydroxylated by the cytochrome P450 monooxygenase atnE, then oxidized to the corresponding alpha-keto acids by the NAD(P)-dependent oxidoreductase atnD, and finally converted to the alpha-amino fatty acids by the PLP-dependent aminotransferases atnH or atnJ (PubMed:26563584, PubMed:27310134). the alpha-amino fatty acids, 2-amino-octanoic and 2-amino-dodecanoic acids, are recognized, activated, and covalently tethered to the NRPS atnA by its fourth and sixth adenylation domains (PubMed:27310134). The second module of atnA is the Thr module and contains an epimerase (E) domain responsible for the epimerization of Thr to D-allo-Thr (PubMed:26563584). Additionally, despite atnA having only one epimerase domain, the first amino acid of aspercryptin A1 is D-Ser, suggesting that serine is either loaded directly as D-Ser on the first module or that the epimerase domain in the threonine module epimerizes both L-Ser and L-Thr (PubMed:27310134). After condensation of the hexapeptide of aspercryptin, the C-terminal reductase (TE) domain might be involved in the reductive release and production of the aldehyde hexapeptide (PubMed:26563584). Further reduction would generate aspercryptins (PubMed:26563584, PubMed:27310134). The variety of aspercryptins produced reflects the flexibility of the atnA NRPS, allowing incorporation of alanine instead of serine, valine for isoleucine, and a C10 fatty amino alcohol instead of the C12 version (PubMed:27310134). AtnB seems to be involved in the selectivity for Ile versus Val by the third module (PubMed:26563584). Moreover, type B, C and D aspercryptins have an additional N-terminal cichorine, acetyl and propionyl group respectively (PubMed:27310134).
  Evidence for the pathway: experimental (PMID:26563584)
Member: MFS efflux pump atnC, gene atnC, UniProt C8V3Y8
  Location: Membrane; Multi-pass membrane protein
  Function: MFS efflux pump; part of the gene cluster that mediates the biosynthesis of aspercryptins, linear lipopeptides built from six amino acids including 2 highly unusual and nonproteogenic amino acids, 2-amino-octanoic acid (2aoa) and 2-amino-dodecanol (2adol) (PubMed:23248299, PubMed:26563584, PubMed:27310134).
  Evidence for the pathway: experimental (PMID:26563584)
Member: Short chain dehydrogenase atnD, gene atnD, UniProt C8V3Y7, EC 1.1.1.-
  Function: Short chain dehydrogenase; part of the gene cluster that mediates the biosynthesis of aspercryptins, linear lipopeptides built from six amino acids including 2 highly unusual and nonproteogenic amino acids, 2-amino-octanoic acid (2aoa) and 2-amino-dodecanol (2adol) (PubMed:23248299, PubMed:26563584, PubMed:27310134). The core structure of aspercryptins is as follows: Ser/Ala-Thr-Ile/Val-2aoa-Asn-2adol (PubMed:27310134). The first step of aspercryptin biosynthesis is the generation of the fatty acid precursors, octanoic and dodecanoic acids, by the FAS subunits atnF and atnM (PubMed:26563584, PubMed:27310134). The fatty acid precursors are likely transformed into the corresponding alpha-amino fatty acids in three steps (PubMed:26563584, PubMed:27310134). First, they are hydroxylated by the cytochrome P450 monooxygenase atnE, then oxidized to the corresponding alpha-keto acids by the NAD(P)-dependent oxidoreductase atnD, and finally converted to the alpha-amino fatty acids by the PLP-dependent aminotransferases atnH or atnJ (PubMed:26563584, PubMed:27310134). the alpha-amino fatty acids, 2-amino-octanoic and 2-amino-dodecanoic acids, are recognized, activated, and covalently tethered to the NRPS atnA by its fourth and sixth adenylation domains (PubMed:27310134). The second module of atnA is the Thr module and contains an epimerase (E) domain responsible for the epimerization of Thr to D-allo-Thr (PubMed:26563584). Additionally, despite atnA having only one epimerase domain, the first amino acid of aspercryptin A1 is D-Ser, suggesting that serine is either loaded directly as D-Ser on the first module or that the epimerase domain in the threonine module epimerizes both L-Ser and L-Thr (PubMed:27310134). After condensation of the hexapeptide of aspercryptin, the C-terminal reductase (TE) domain might be involved in the reductive release and production of the aldehyde hexapeptide (PubMed:26563584). Further reduction would generate aspercryptins (PubMed:26563584, PubMed:27310134). The variety of aspercryptins produced reflects the flexibility of the atnA NRPS, allowing incorporation of alanine instead of serine, valine for isoleucine, and a C10 fatty amino alcohol instead of the C12 version (PubMed:27310134). AtnB seems to be involved in the selectivity for Ile versus Val by the third module (PubMed:26563584). Moreover, type B, C and D aspercryptins have an additional N-terminal cichorine, acetyl and propionyl group respectively (PubMed:27310134).
  Evidence for the pathway: experimental (PMID:26563584)
Member: Cytochrome P450 monooxygenase atnE, gene atnE, UniProt Q5AUZ9, EC 1.-.-.-
  Cofactors: heme
  Location: Membrane; Single-pass membrane protein
  Function: Cytochrome P450 monooxygenase; part of the gene cluster that mediates the biosynthesis of aspercryptins, linear lipopeptides built from six amino acids including 2 highly unusual and nonproteogenic amino acids, 2-amino-octanoic acid (2aoa) and 2-amino-dodecanol (2adol) (PubMed:23248299, PubMed:26563584, PubMed:27310134). The core structure of aspercryptins is as follows: Ser/Ala-Thr-Ile/Val-2aoa-Asn-2adol (PubMed:27310134). The first step of aspercryptin biosynthesis is the generation of the fatty acid precursors, octanoic and dodecanoic acids, by the FAS subunits atnF and atnM (PubMed:26563584, PubMed:27310134). The fatty acid precursors are likely transformed into the corresponding alpha-amino fatty acids in three steps (PubMed:26563584, PubMed:27310134). First, they are hydroxylated by the cytochrome P450 monooxygenase atnE, then oxidized to the corresponding alpha-keto acids by the NAD(P)-dependent oxidoreductase atnD, and finally converted to the alpha-amino fatty acids by the PLP-dependent aminotransferases atnH or atnJ (PubMed:26563584, PubMed:27310134). the alpha-amino fatty acids, 2-amino-octanoic and 2-amino-dodecanoic acids, are recognized, activated, and covalently tethered to the NRPS atnA by its fourth and sixth adenylation domains (PubMed:27310134). The second module of atnA is the Thr module and contains an epimerase (E) domain responsible for the epimerization of Thr to D-allo-Thr (PubMed:26563584). Additionally, despite atnA having only one epimerase domain, the first amino acid of aspercryptin A1 is D-Ser, suggesting that serine is either loaded directly as D-Ser on the first module or that the epimerase domain in the threonine module epimerizes both L-Ser and L-Thr (PubMed:27310134). After condensation of the hexapeptide of aspercryptin, the C-terminal reductase (TE) domain might be involved in the reductive release and production of the aldehyde hexapeptide (PubMed:26563584). Further reduction would generate aspercryptins (PubMed:26563584, PubMed:27310134). The variety of aspercryptins produced reflects the flexibility of the atnA NRPS, allowing incorporation of alanine instead of serine, valine for isoleucine, and a C10 fatty amino alcohol instead of the C12 version (PubMed:27310134). AtnB seems to be involved in the selectivity for Ile versus Val by the third module (PubMed:26563584). Moreover, type B, C and D aspercryptins have an additional N-terminal cichorine, acetyl and propionyl group respectively (PubMed:27310134).
  Evidence for the pathway: experimental (PMID:26563584)
Member: Fatty acid synthase subunit alpha, gene atnF, UniProt Q5AV00, EC 2.3.1.86, 1.1.1.100, 2.3.1.41
  acetyl-CoA + n malonyl-CoA + 2n NADPH + 4n H(+) = a long-chain-acyl-CoA + n CoA + n CO2 + 2n NADP(+).
  a fatty acyl-[ACP] + malonyl-[ACP] + H(+) = a 3-oxoacyl-[ACP] + holo-[ACP] + CO2 [RHEA:22836]
  a (3R)-hydroxyacyl-[ACP] + NADP(+) = a 3-oxoacyl-[ACP] + NADPH + H(+) [RHEA:17397]
  Evidence for the pathway: experimental (PMID:26563584)
Member: Branched-chain-amino-acid aminotransferase atnH, gene atnH, UniProt Q5AV02, EC 2.6.1.-
  Cofactors: pyridoxal 5'-phosphate
  Function: Branched-chain-amino-acid aminotransferase; part of the gene cluster that mediates the biosynthesis of aspercryptins, linear lipopeptides built from six amino acids including 2 highly unusual and nonproteogenic amino acids, 2-amino-octanoic acid (2aoa) and 2-amino-dodecanol (2adol) (PubMed:23248299, PubMed:26563584, PubMed:27310134). The core structure of aspercryptins is as follows: Ser/Ala-Thr-Ile/Val-2aoa-Asn-2adol (PubMed:27310134). The first step of aspercryptin biosynthesis is the generation of the fatty acid precursors, octanoic and dodecanoic acids, by the FAS subunits atnF and atnM (PubMed:26563584, PubMed:27310134). The fatty acid precursors are likely transformed into the corresponding alpha-amino fatty acids in three steps (PubMed:26563584, PubMed:27310134). First, they are hydroxylated by the cytochrome P450 monooxygenase atnE, then oxidized to the corresponding alpha-keto acids by the NAD(P)-dependent oxidoreductase atnD, and finally converted to the alpha-amino fatty acids by the PLP-dependent aminotransferases atnH or atnJ (PubMed:26563584, PubMed:27310134). the alpha-amino fatty acids, 2-amino-octanoic and 2-amino-dodecanoic acids, are recognized, activated, and covalently tethered to the NRPS atnA by its fourth and sixth adenylation domains (PubMed:27310134). The second module of atnA is the Thr module and contains an epimerase (E) domain responsible for the epimerization of Thr to D-allo-Thr (PubMed:26563584). Additionally, despite atnA having only one epimerase domain, the first amino acid of aspercryptin A1 is D-Ser, suggesting that serine is either loaded directly as D-Ser on the first module or that the epimerase domain in the threonine module epimerizes both L-Ser and L-Thr (PubMed:27310134). After condensation of the hexapeptide of aspercryptin, the C-terminal reductase (TE) domain might be involved in the reductive release and production of the aldehyde hexapeptide (PubMed:26563584). Further reduction would generate aspercryptins (PubMed:26563584, PubMed:27310134). The variety of aspercryptins produced reflects the flexibility of the atnA NRPS, allowing incorporation of alanine instead of serine, valine for isoleucine, and a C10 fatty amino alcohol instead of the C12 version (PubMed:27310134). AtnB seems to be involved in the selectivity for Ile versus Val by the third module (PubMed:26563584). Moreover, type B, C and D aspercryptins have an additional N-terminal cichorine, acetyl and propionyl group respectively (PubMed:27310134).
  Evidence for the pathway: experimental (PMID:26563584)
Member: Probable lipid transporter atnI, gene atnI, UniProt Q5AV03
  Location: Membrane; Multi-pass membrane protein
  Function: Probable lipid transporter; part of the gene cluster that mediates the biosynthesis of aspercryptins, linear lipopeptides built from six amino acids including 2 highly unusual and nonproteogenic amino acids, 2-amino-octanoic acid (2aoa) and 2-amino-dodecanol (2adol) (PubMed:23248299, PubMed:26563584, PubMed:27310134). The core structure of aspercryptins is as follows: Ser/Ala-Thr-Ile/Val-2aoa-Asn-2adol (PubMed:27310134). The first step of aspercryptin biosynthesis is the generation of the fatty acid precursors, octanoic and dodecanoic acids, by the FAS subunits atnF and atnM (PubMed:26563584, PubMed:27310134). The fatty acid precursors are likely transformed into the corresponding alpha-amino fatty acids in three steps (PubMed:26563584, PubMed:27310134). First, they are hydroxylated by the cytochrome P450 monooxygenase atnE, then oxidized to the corresponding alpha-keto acids by the NAD(P)-dependent oxidoreductase atnD, and finally converted to the alpha-amino fatty acids by the PLP-dependent aminotransferases atnH or atnJ (PubMed:26563584, PubMed:27310134). the alpha-amino fatty acids, 2-amino-octanoic and 2-amino-dodecanoic acids, are recognized, activated, and covalently tethered to the NRPS atnA by its fourth and sixth adenylation domains (PubMed:27310134). The second module of atnA is the Thr module and contains an epimerase (E) domain responsible for the epimerization of Thr to D-allo-Thr (PubMed:26563584). Additionally, despite atnA having only one epimerase domain, the first amino acid of aspercryptin A1 is D-Ser, suggesting that serine is either loaded directly as D-Ser on the first module or that the epimerase domain in the threonine module epimerizes both L-Ser and L-Thr (PubMed:27310134). After condensation of the hexapeptide of aspercryptin, the C-terminal reductase (TE) domain might be involved in the reductive release and production of the aldehyde hexapeptide (PubMed:26563584). Further reduction would generate aspercryptins (PubMed:26563584, PubMed:27310134). The variety of aspercryptins produced reflects the flexibility of the atnA NRPS, allowing incorporation of alanine instead of serine, valine for isoleucine, and a C10 fatty amino alcohol instead of the C12 version (PubMed:27310134). AtnB seems to be involved in the selectivity for Ile versus Val by the third module (PubMed:26563584). Moreover, type B, C and D aspercryptins have an additional N-terminal cichorine, acetyl and propionyl group respectively (PubMed:27310134).
  Evidence for the pathway: experimental (PMID:26563584)
